A compound

Properties
Formula: C5H12N2O3
Exact mass: 148.0848
Mol weight: 148.16

Reactions
L-Ornithine + NADPH + H+ + Oxygen <=> this compound + NADP+ + H2O (R10789, EC 1.14.13.195, 1.14.13.196)
L-Ornithine + NADH + H+ + Oxygen <=> this compound + NAD+ + H2O (R10790, EC 1.14.13.196)
this compound <=> (3S)-1,2-Diazinane-3-carboxylate + H2O (R12913, EC 4.8.1.1)

Pathways
Biosynthesis of various siderophores (map00975)
Metabolic pathways (map01100)
Biosynthesis of secondary metabolites (map01110)

The compound described above: N5-Hydroxy-L-ornithine
KEGG compound C20850
Also called: delta-N-Hydroxyornithine

Cross-references
CAS: 35187-58-7
PubChem: 254741316
PDB-CCD: ONH[PDBj]
